An enzyme

This enzyme is Transferred to 2.7.8.43.
EC 2.7.4.30
Class: Transferases > Transferring phosphorus-containing groups > Phosphotransferases with a phosphate group as acceptor

Comment
  Transferred entry: lipid A phosphoethanolamine transferase. Now EC 2.7.8.43, lipid A phosphoethanolamine transferase

History
  EC 2.7.4.30 created 2015, deleted 2016
